Reaction: H+ + NADPH + O2 + 1,1-Dichloroethylene <-> H2O + NADP+ + 1,1-Dichloroethylene epoxide (SABIO-RK)